Text mining of the figure suggests these Homo sapiens genes: LIPK, PDHX, DLD, SCGB1D2, LIPJ, PDHB, LIPA, DLAT, PDHA1, NDUFAB1, PDHA2

Caption: Comparative lipoate metabolism in protozoan parasites. (A) P. falciparum. In P. falciparum, lipoate synthesis and lipoate scavenging are segregated by organelle, with lipoate synthesis occurring in the apicoplast (A) and lipoate scavenging occurring in the mitochondrion (M). In the apicoplast, the type II fatty acid synthase (FAS) is believed to generate the octanoyl-ACP substrate for lipoate synthesis. Lipoate synthesis is then used to lipoylate the sole lipoylated complex in the apicoplast, the PDH. Despite the presence of the lipoate ligase LipL2 in the apicoplast, the PDH does not appear to be lipoylated through the scavenging pathway. In the mitochondrion, two lipoate ligases are present, LipL1 and LipL2, and the KDH E2, BCDH E2, and H protein are lipoylated through scavenging. (B) T. brucei. In procyclic-form T. brucei, lipoylated complexes are found in the mitochondrion (M) and appear to rely on type II FAS for lipoylation. Although a lipoate ligase is encoded in the genome, supplementation with exogenous lipoate does not restore lipoylation when lipoate synthesis is disrupted. In bloodstream-form parasites, the DLDH (*) localizes exclusively to the inner leaflet of the plasma membrane, where it may play a role in sugar transport. (C) T. vaginalis. T. vaginalis has two H proteins, and these are the sole lipoylated proteins encoded in its genome. These proteins localize to the hydrogenosomes (H). T. vaginalis encodes a lipoate ligase but no lipoate synthase or octanoyl transferase, and it is therefore expected to salvage lipoate from the extracellular milieu.
Paper: Lipoic Acid Metabolism in Microbial Pathogens. Maroya D. Spalding, et al. Microbiol Mol Biol Rev. 2010 Jun;74(2):200-228. PMC2884412, F5
Pathway figure: Comparative lipoate metabolism in protozoan parasites
